microRNA: hsa-miR-376c-5p
Species: Homo sapiens
Database: miRTarBase
Content: experimentally tested microRNA to target interactions; genes are those of the organism named

Weak evidence from HITS-CLIP, PMID 19536157 (3):
- CDH7 (cadherin 7)
- HEY2 (hes related family bHLH transcription factor with YRPW motif 2)
- HOXC8 (homeobox C8)

Weak evidence from HITS-CLIP, PMID 23313552 (3):
- REPIN1 (replication initiator 1)
- GARIN1A (golgi associated RAB2 interactor 1A)
- WDR83OS (WD repeat domain 83 opposite strand)

Weak evidence from HITS-CLIP, PMID 23824327 (6):
CD86 EIF2S1 GGCX GRN NRXN1 WDR26

Weak evidence from HITS-CLIP, PMID 27418678 (1):
- ST18 (ST18 C2H2C-type zinc finger transcription factor)

Weak evidence from PAR-CLIP, PMID 20371350 (3):
CEP97, PTAR1, ZNF83

Weak evidence from PAR-CLIP, PMID 21572407 (3):
- CA8 (carbonic anhydrase 8 (inactive))
- DDAH1 (dimethylarginine dimethylaminohydrolase 1)
- PVR (PVR cell adhesion molecule)

Weak evidence from PAR-CLIP, PMID 22012620 (4):
HPSE, SOD2, TMEM135, TXLNG

Weak evidence from PAR-CLIP, PMID 22100165 (3):
CRYZ, FCAMR, PCDHA6

Weak evidence from PAR-CLIP, PMID 23446348 (2):
ZNF772, NAGK

Weak evidence from PAR-CLIP, PMID 23592263 (9):
STOML3, ZBTB35, KDM5B, VPS28, RDH10, PLXND1, MKLN1, STYX, TPM4

Weak evidence from PAR-CLIP, PMID 26701625 (5):
ELK4, FRYL, NPLOC4, EIF4H, HDGF

Weak evidence from PAR-CLIP, PMID 27292025 (1):
NACC1
